cis-C38oyl-ACP (cpd16915) in ModelSEED biochemistry

formula C49H93N2O8PRS, charge -1, mass 901.0

Formed in:
- 8 NADH + 8 NADPH + 16 H+ + 8 Malonyl-acyl-carrierprotein- + cis-19-docosanoyl-ACP <=> 8 H2O + 8 NAD + 8 NADP + 8 CO2 + 8 ACP + cis-C38oyl-ACP (rxn13454)
Consumed in:
- NADPH + H+ + Malonyl-acyl-carrierprotein- + cis-C38oyl-ACP <=> H2O + NADP + CO2 + ACP + cis-19-cis-37-C38oyl-ACP (rxn13437)